Possible Homo sapiens genes, matched automatically to the figure's text: FAN1, FANCM, ID2, FANCI, FANCD2, FANCC, FANCE, FANCA, FANCB, FANCL, FANCG, FAAP100, FAAP20, FAAP24, AN

Caption: Schematic representation of ICLs repair by the Fanconi Anemia pathway. The protein complex composed of FANCM-MHF1-MHF2 is recruited to the chromatin upon recognition of ICL damage. Then, FANCM is activated and allows the recruitment of the core complex of the FA pathway composed of: FANCA, FANCB, FANCC, FANCE, FANCF, FANCG, FANCL, FAAP100, FAAP20 and FAAP24. The core complex contains an ubiquitin E3 ligase activity and is responsible for the monoubiquitylation of the ID2 complex composed of FANCI and FANCD2 proteins. Monoubiquitinylation of ID2 complex promotes the recruitment of the nucleases FANP, FANCQ and FAN1 and end resection at the DNA damage site. Depending on the cellular context, recruitment of downstream factors belonging to either Homologous Recombination (HR) or to Non-homologous End Joining (NHEJ) will finalize the repair.
Paper: Type-I Interferon Signaling in Fanconi Anemia. Karima Landelouci, et al. Front Cell Infect Microbiol. 2022;12:820273. PMC8859461, F1
Pathway figure: Type-I Interferon Signaling in Fanconi Anemia
